MNXR197262: 1,5-anhydro-4-deoxy-D-glycero-hex-3-en-2-ulose Delta3-Delta1-isomerase

Reaction: ascopyrone M (MNXM1364726) = ascopyrone P (MNXM162524)
Mass and charge balanced.
EC numbers: 5.3.2.7 (ascopyrone tautomerase)

The same reaction in each source database:
- KEGG R09705 (1,5-anhydro-4-deoxy-D-glycero-hex-3-en-2-ulose Delta3-Delta1-isomerase): 1,5-Anhydro-4-deoxy-D-glycero-hex-3-en-2-ulose <=> 1,5-Anhydro-4-deoxy-D-glycero-hex-1-en-3-ulose
- MetaCyc 5.3.3.15-RXN: ascopyrone M => ascopyrone P
- Rhea 22568: ascopyrone M = ascopyrone P
